One subsystem of Feist2007_EcMetabol_flux2 (BioModels MODEL3023641273), a genome-scale metabolic model of Escherichia coli: 307 reactions and 232 genes (part 2 of 3).

109. Citrate transport via succinate antiport periplasm
   Succinate [cytosol] + Citrate [periplasm] -> Citrate [cytosol] + Succinate [periplasm]
   Genes: citT

110. Succintate transport via proton symport 3 H periplasm
   3 H [periplasm] + Succinate [periplasm] -> 3 H [cytosol] + Succinate [cytosol]
   Genes: dcuB or dcuA

111. succinate transport out via proton antiport periplasm
   Succinate [cytosol] + H [periplasm] -> H [cytosol] + Succinate [periplasm]

112. Tartratesuccinate antiporter periplasm
   Succinate [cytosol] + L tartrate [periplasm] <-> L tartrate [cytosol] + Succinate [periplasm]
   Genes: ttdT

113. Fumarate transport via proton symport 3 H periplasm
   Fumarate [periplasm] + 3 H [periplasm] -> Fumarate [cytosol] + 3 H [cytosol]
   Genes: dcuA or dcuB or dcuC

114. sn glycerol 3 phosphocholine transport via ABC system periplasm
   ATP [cytosol] + H2O [cytosol] + sn Glycero 3 phosphocholine [periplasm] -> ADP [cytosol] + sn Glycero 3 phosphocholine [cytosol] + H [cytosol] + Phosphate [cytosol]
   Genes: ugpA and ugpB and ugpC and ugpE Closed in the default model.

115. sn glycerol 3 phosphoethanolamine transport via ABC system periplasm
   ATP [cytosol] + H2O [cytosol] + sn Glycero 3 phosphoethanolamine [periplasm] -> ADP [cytosol] + sn Glycero 3 phosphoethanolamine [cytosol] + H [cytosol] + Phosphate [cytosol]
   Genes: ugpA and ugpB and ugpC and ugpE Closed in the default model.

116. sn glycerol 3 phosphoglycerol transport via ABC system periplasm
   ATP [cytosol] + H2O [cytosol] + Glycerophosphoglycerol [periplasm] -> ADP [cytosol] + Glycerophosphoglycerol [cytosol] + H [cytosol] + Phosphate [cytosol]
   Genes: ugpA and ugpB and ugpC and ugpE Closed in the default model.

117. sn glycerol 3 phosphoethanolamine transport via ABC system periplasm
   ATP [cytosol] + H2O [cytosol] + sn Glycero 3 phospho 1 inositol [periplasm] -> ADP [cytosol] + sn Glycero 3 phospho 1 inositol [cytosol] + H [cytosol] + Phosphate [cytosol]
   Genes: ugpA and ugpB and ugpC and ugpE Closed in the default model.

118. sn glycerol 3 phosphoserine transport via ABC system periplasm
   ATP [cytosol] + H2O [cytosol] + Glycerophosphoserine [periplasm] -> ADP [cytosol] + Glycerophosphoserine [cytosol] + H [cytosol] + Phosphate [cytosol]
   Genes: ugpA and ugpB and ugpC and ugpE Closed in the default model.

119. Glucose 6 phosphate transport via phosphate antiport periplasm
   2 Phosphate [cytosol] + D Glucose 6 phosphate [periplasm] -> D Glucose 6 phosphate [cytosol] + 2 Phosphate [periplasm]
   Genes: uhpT Closed in the default model.

120. L galactonate transport via proton symport periplasm
   L Galactonate [periplasm] + H [periplasm] -> L Galactonate [cytosol] + H [cytosol]
   Genes: lgoT

121. D galactonate transport via proton symport periplasm
   D Galactonate [periplasm] + H [periplasm] -> D Galactonate [cytosol] + H [cytosol]
   Genes: dgoT

122. D galactarte transport via proton symport reversible periplasm
   D Galactarate [periplasm] + H [periplasm] <-> D Galactarate [cytosol] + H [cytosol]
   Genes: garP or gudP

123. Galactitol transport via PEPPyr PTS periplasm
   Phosphoenolpyruvate [cytosol] + Galactitol [periplasm] -> Galactitol 1 phosphate [cytosol] + Pyruvate [cytosol]
   Genes: gatA and gatB and gatC and ptsH and ptsI

124. D galacturonate transport via proton symport reversible periplasm
   D Galacturonate [periplasm] + H [periplasm] <-> D Galacturonate [cytosol] + H [cytosol]
   Genes: exuT

125. D galactose transport via ABC system periplasm, EC 3.6.3.17
   ATP [cytosol] + H2O [cytosol] + D Galactose [periplasm] -> ADP [cytosol] + D Galactose [cytosol] + H [cytosol] + Phosphate [cytosol]
   Genes: mglA and mglB and mglC Closed in the default model.

126. D galactose transport in via proton symport periplasm
   D Galactose [periplasm] + H [periplasm] -> D Galactose [cytosol] + H [cytosol]
   Genes: galP

127. D Glucosamine 6 phosphate transport via phosphate antiport periplasm
   2 Phosphate [cytosol] + D Glucosamine 6 phosphate [periplasm] -> D Glucosamine 6 phosphate [cytosol] + 2 Phosphate [periplasm]
   Genes: uhpT Closed in the default model.

128. D glucosamine transport via PEPPyr PTS periplasm
   Phosphoenolpyruvate [cytosol] + D Glucosamine [periplasm] -> D Glucosamine 6 phosphate [cytosol] + Pyruvate [cytosol]
   Genes: manX and manY and manZ and ptsH and ptsI

129. D gluconate transport via proton symport reversible periplasm
   D Gluconate [periplasm] + H [periplasm] <-> D Gluconate [cytosol] + H [cytosol]
   Genes: gntP or gntU or gntT or idnT

130. D glucarate transport via proton symport reversible periplasm
   D Glucarate [periplasm] + H [periplasm] <-> D Glucarate [cytosol] + H [cytosol]
   Genes: garP or gudP

131. D glucuronate transport via proton symport reversible periplasm
   D Glucuronate [periplasm] + H [periplasm] <-> D Glucuronate [cytosol] + H [cytosol]
   Genes: kdgT or exuT

132. D glucose transport via ABC system periplasm, EC 3.6.3.17
   ATP [cytosol] + H2O [cytosol] + D Glucose [periplasm] -> ADP [cytosol] + D Glucose [cytosol] + H [cytosol] + Phosphate [cytosol]
   Genes: mglA and mglB and mglC Closed in the default model.

133. D glucose transport via PEPPyr PTS periplasm
   Phosphoenolpyruvate [cytosol] + D Glucose [periplasm] -> D Glucose 6 phosphate [cytosol] + Pyruvate [cytosol]
   Genes: (crr and ptsG and ptsH and ptsI) or (manX and manY and manZ and ptsH and ptsI) or (crr and malX and ptsH and ptsI)

134. D glucose transport in via proton symport periplasm
   D Glucose [periplasm] + H [periplasm] -> D Glucose [cytosol] + H [cytosol]
   Genes: galP

135. L glutamine transport via ABC system periplasm, EC 3.6.3.21
   ATP [cytosol] + H2O [cytosol] + L Glutamine [periplasm] -> ADP [cytosol] + L Glutamine [cytosol] + H [cytosol] + Phosphate [cytosol]
   Genes: glnH and glnP and glnQ

136. L glutamate transport via ABC system periplasm, EC 3.6.3.21
   ATP [cytosol] + H2O [cytosol] + L Glutamate [periplasm] -> ADP [cytosol] + L Glutamate [cytosol] + H [cytosol] + Phosphate [cytosol]
   Genes: gltI and gltJ and gltK and gltL

137. 4 aminobutyrateglutamate antiport periplasm
   4 Aminobutanoate [cytosol] + L Glutamate [periplasm] <-> L Glutamate [cytosol] + 4 Aminobutanoate [periplasm]
   Genes: gadC

138. 4 aminobutyrate transport in via proton symport periplasm
   4 Aminobutanoate [periplasm] + H [periplasm] -> 4 Aminobutanoate [cytosol] + H [cytosol]
   Genes: gabP

139. L glutamate transport via proton symport reversible periplasm
   L Glutamate [periplasm] + H [periplasm] <-> L Glutamate [cytosol] + H [cytosol]
   Genes: gltP

140. Naglutamate symport periplasm
   L Glutamate [periplasm] + Sodium [periplasm] -> L Glutamate [cytosol] + Sodium [cytosol]
   Genes: gltS

141. Glyceraldehyde facilitated diffusion periplasm
   D Glyceraldehyde [periplasm] <-> D Glyceraldehyde [cytosol]
   Genes: glpF

142. Glycine betaine transport via ABC system periplasm
   ATP [cytosol] + H2O [cytosol] + Glycine betaine [periplasm] -> ADP [cytosol] + Glycine betaine [cytosol] + H [cytosol] + Phosphate [cytosol]
   Genes: yehW and yehX and yehY and osmF

143. Glycine betaine transport via proton symport periplasm
   Glycine betaine [periplasm] + H [periplasm] -> Glycine betaine [cytosol] + H [cytosol]
   Genes: yeaV

144. sn Glycerol 3 phosphate transport via ABC system periplasm, EC 3.6.3.20
   ATP [cytosol] + H2O [cytosol] + Glycerol 3 phosphate [periplasm] -> ADP [cytosol] + Glycerol 3 phosphate [cytosol] + H [cytosol] + Phosphate [cytosol]
   Genes: ugpA and ugpB and ugpC and ugpE Closed in the default model.

145. Glycerol 3 phosphate phosphate antiporter periplasm
   Phosphate [cytosol] + Glycerol 3 phosphate [periplasm] -> Glycerol 3 phosphate [cytosol] + Phosphate [periplasm]
   Genes: glpT Closed in the default model.

146. D glycerate transport via proton symport reversible periplasm
   R Glycerate [periplasm] + H [periplasm] <-> R Glycerate [cytosol] + H [cytosol]
   Genes: garP or gudP

147. glycolate transport via proton symport reversible periplasm
   Glycolate [periplasm] + H [periplasm] <-> Glycolate [cytosol] + H [cytosol]
   Genes: lldP or glcA

148. glycolate transport via sodium symport periplasm
   Glycolate [periplasm] + Sodium [periplasm] -> Glycolate [cytosol] + Sodium [cytosol]
   Genes: actP

149. glycerol transport via channel periplasm
   Glycerol [cytosol] <-> Glycerol [periplasm]
   Genes: glpF (can also be spontaneous)

150. glycine transport in via proton symport periplasm
   Glycine [periplasm] + H [periplasm] -> Glycine [cytosol] + H [cytosol]
   Genes: cycA or yeaV

151. glycine transport in via sodium symport periplasm
   Glycine [periplasm] + Sodium [periplasm] -> Glycine [cytosol] + Sodium [cytosol]
   Genes: yaaJ

152. guanosine transport in via proton symport periplasm
   Guanosine [periplasm] + H [periplasm] -> Guanosine [cytosol] + H [cytosol]
   Genes: nupG

153. guanine transport in via proton symport periplasm
   Guanine [periplasm] + H [periplasm] -> Guanine [cytosol] + H [cytosol]
   Genes: xanP

154. Guanine transport via diffusion periplasm
   Guanine [periplasm] <-> Guanine [cytosol]

155. H2O transport via diffusion periplasm
   H2O [periplasm] <-> H2O [cytosol]
   Genes: aqpZ (can also be spontaneous)

156. h2s transport periplasm
   Hydrogen sulfide [cytosol] -> Hydrogen sulfide [periplasm]
   Genes: none (spontaneous)

157. hydrogen transport diffusion periplasm
   H2 [periplasm] <-> H2 [cytosol]
   Genes: none (spontaneous)

158. 3 hydroxycinnamic acid transport via proton symport reversible periplasm
   3 hydroxycinnamic acid [periplasm] + H [periplasm] <-> 3 hydroxycinnamic acid [cytosol] + H [cytosol]
   Genes: mhpT

159. hexanoate transport via proton symport reversible periplasm
   H [periplasm] + Hexanoate n C60 [periplasm] <-> H [cytosol] + Hexanoate n C60 [cytosol]
   Genes: atoE

160. L histidine transport via ABC system periplasm, EC 3.6.3.21
   ATP [cytosol] + H2O [cytosol] + L Histidine [periplasm] -> ADP [cytosol] + H [cytosol] + L Histidine [cytosol] + Phosphate [cytosol]
   Genes: hisJ and hisM and hisP and hisQ

161. L histidine reversible transport via proton symport periplasm
   H [periplasm] + L Histidine [periplasm] <-> H [cytosol] + L Histidine [cytosol]
   Genes: aroP

162. L homoserineserine efflux via proton symport
   L Homoserine [cytosol] + H [periplasm] -> H [cytosol] + L Homoserine [periplasm]
   Genes: rhtA or rhtB

163. 3 3 hydroxyphenyl propionate transport via proton symport reversible periplasm
   3 3 hydroxy phenyl propionate [periplasm] + H [periplasm] <-> 3 3 hydroxy phenyl propionate [cytosol] + H [cytosol]
   Genes: mhpT

164. Hypoxanthine transport periplasm
   Hypoxanthine [periplasm] <-> Hypoxanthine [cytosol]

165. L idonate transport via proton symport reversible periplasm, EC 3.6.3
   H [periplasm] + L Idonate [periplasm] <-> H [cytosol] + L Idonate [cytosol]
   Genes: idnT

166. L isoleucine transport via ABC system periplasm
   ATP [cytosol] + H2O [cytosol] + L Isoleucine [periplasm] -> ADP [cytosol] + H [cytosol] + L Isoleucine [cytosol] + Phosphate [cytosol]
   Genes: livF and livG and livH and livJ and livM

167. L isoleucine reversible transport via proton symport periplasm
   H [periplasm] + L Isoleucine [periplasm] <-> H [cytosol] + L Isoleucine [cytosol]
   Genes: brnQ

168. Namyo inositol symporter periplasm
   myo Inositol [periplasm] + Sodium [periplasm] -> myo Inositol [cytosol] + Sodium [cytosol]
   Genes: yidK

169. inosine transport in via proton symport periplasm
   H [periplasm] + Inosine [periplasm] -> H [cytosol] + Inosine [cytosol]
   Genes: nupG

170. inosine transport in via proton symport reversible periplasm
   H [periplasm] + Inosine [periplasm] <-> H [cytosol] + Inosine [cytosol]
   Genes: xapB

171. isethionate transport via ABC system periplasm
   ATP [cytosol] + H2O [cytosol] + Isethionic acid [periplasm] -> ADP [cytosol] + H [cytosol] + Isethionic acid [cytosol] + Phosphate [cytosol]
   Genes: (tauA and tauB and tauC) or (ssuA and ssuB and ssuC)

172. KDO 2 lipid IV A transport via ABC system periplasm
   ATP [cytosol] + H2O [cytosol] + KDO 2 lipid IV A [cytosol] -> ADP [cytosol] + H [cytosol] + Phosphate [cytosol] + KDO 2 lipid IV A [periplasm]
   Genes: msbA

173. L leucine transport via ABC system periplasm
   ATP [cytosol] + H2O [cytosol] + L Leucine [periplasm] -> ADP [cytosol] + H [cytosol] + L Leucine [cytosol] + Phosphate [cytosol]
   Genes: (livF and livG and livH and livJ and livM) or (livF and livG and livH and livK and livM)

174. L leucine reversible transport via proton symport periplasm
   H [periplasm] + L Leucine [periplasm] <-> H [cytosol] + L Leucine [cytosol]
   Genes: brnQ

175. L Lyxose transport via proton symport periplasm
   H [periplasm] + L Lyxose [periplasm] -> H [cytosol] + L Lyxose [cytosol]
   Genes: rhaT Closed in the default model.

176. L lactate reversible transport via proton symport periplasm
   H [periplasm] + L Lactate [periplasm] <-> H [cytosol] + L Lactate [cytosol]
   Genes: lldP or glcA

177. D Malate transport via proton symport 2 H periplasm
   2 H [periplasm] + D Malate [periplasm] -> 2 H [cytosol] + D Malate [cytosol]
   Genes: dctA Closed in the default model.

178. maltohexaose transport via ABC system periplasm
   ATP [cytosol] + H2O [cytosol] + Maltohexaose [periplasm] -> ADP [cytosol] + H [cytosol] + Maltohexaose [cytosol] + Phosphate [cytosol]
   Genes: malE and malF and malG and malK Closed in the default model.

179. maltopentaose transport via ABC system periplasm
   ATP [cytosol] + H2O [cytosol] + Maltopentaose [periplasm] -> ADP [cytosol] + H [cytosol] + Maltopentaose [cytosol] + Phosphate [cytosol]
   Genes: malE and malF and malG and malK Closed in the default model.

180. Maltotriose transport via ABC system periplasm, EC 3.6.3
   ATP [cytosol] + H2O [cytosol] + Maltotriose [periplasm] -> ADP [cytosol] + H [cytosol] + Maltotriose [cytosol] + Phosphate [cytosol]
   Genes: malE and malF and malG and malK Closed in the default model.

181. maltotetraose transport via ABC system periplasm, EC 3.6.3
   ATP [cytosol] + H2O [cytosol] + Maltotetraose [periplasm] -> ADP [cytosol] + H [cytosol] + Maltotetraose [cytosol] + Phosphate [cytosol]
   Genes: malE and malF and malG and malK Closed in the default model.

182. maltose transport via ABC system periplasm, EC 3.6.3.19
   ATP [cytosol] + H2O [cytosol] + Maltose [periplasm] -> ADP [cytosol] + H [cytosol] + Maltose [cytosol] + Phosphate [cytosol]
   Genes: malE and malF and malG and malK Closed in the default model.

183. maltose transport via PEPPyr PTS periplasm
   Phosphoenolpyruvate [cytosol] + Maltose [periplasm] -> Maltose 6 phosphate [cytosol] + Pyruvate [cytosol]
   Genes: crr and malX and ptsH and ptsI Closed in the default model.

184. Malate transport via proton symport 2 H periplasm
   2 H [periplasm] + L Malate [periplasm] -> 2 H [cytosol] + L Malate [cytosol]
   Genes: dctA Closed in the default model.

185. Malate transport via proton symport 3 H periplasm
   3 H [periplasm] + L Malate [periplasm] -> 3 H [cytosol] + L Malate [cytosol]
   Genes: dcuB or dcuA

186. Mannose 6 phosphate transport via phosphate antiport periplasm
   2 Phosphate [cytosol] + D Mannose 6 phosphate [periplasm] -> D Mannose 6 phosphate [cytosol] + 2 Phosphate [periplasm]
   Genes: uhpT Closed in the default model.

187. 2 O alpha mannosyl D glycerate transport via PEPPyr PTS periplasm
   Phosphoenolpyruvate [cytosol] + 2 alpha D Mannosyl D glycerate [periplasm] -> 2 alpha D Mannosyl 6 phosphate D glycerate [cytosol] + Pyruvate [cytosol]
   Genes: mngA and ptsH and ptsI

188. D mannose transport via PEPPyr PTS periplasm
   Phosphoenolpyruvate [cytosol] + D Mannose [periplasm] -> D Mannose 6 phosphate [cytosol] + Pyruvate [cytosol]
   Genes: manX and manY and manZ and ptsH and ptsI

189. D methionine transport via ABC system periplasm
   ATP [cytosol] + H2O [cytosol] + D Methionine [periplasm] -> ADP [cytosol] + H [cytosol] + D Methionine [cytosol] + Phosphate [cytosol]
   Genes: metI and metN and metQ

190. L methionine S oxide transport via ABC system periplasm
   ATP [cytosol] + H2O [cytosol] + L Methionine Sulfoxide [periplasm] -> ADP [cytosol] + H [cytosol] + L Methionine Sulfoxide [cytosol] + Phosphate [cytosol]

191. L methionine R oxide transport via ABC system periplasm
   ATP [cytosol] + H2O [cytosol] + L methionine R sulfoxide [periplasm] -> ADP [cytosol] + H [cytosol] + L methionine R sulfoxide [cytosol] + Phosphate [cytosol]

192. L methionine transport via ABC system periplasm
   ATP [cytosol] + H2O [cytosol] + L Methionine [periplasm] -> ADP [cytosol] + H [cytosol] + L Methionine [cytosol] + Phosphate [cytosol]
   Genes: metI and metN and metQ

193. S methylmethionine permease periplasm
   H [periplasm] + S Methyl L methionine [periplasm] -> H [cytosol] + S Methyl L methionine [cytosol]
   Genes: mmuP

194. mannitol transport via PEPPyr PTS periplasm
   Phosphoenolpyruvate [cytosol] + D Mannitol [periplasm] -> D Mannitol 1 phosphate [cytosol] + Pyruvate [cytosol]
   Genes: mtlA and ptsH and ptsI

195. manganese Mn2 transport in via proton symport periplasm
   H [periplasm] + Mn2 [periplasm] -> H [cytosol] + Mn2 [cytosol]
   Genes: mntH

196. methanesulfonate transport via ABC system periplasm
   ATP [cytosol] + H2O [cytosol] + methanesulfonate [periplasm] -> ADP [cytosol] + H [cytosol] + methanesulfonate [cytosol] + Phosphate [cytosol]
   Genes: ssuA and ssuB and ssuC

197. Nicotinic acid uptake periplasm
   Nicotinate [periplasm] -> Nicotinate [cytosol]

198. NMN permease periplasm
   NMN [periplasm] -> NMN [cytosol]
   Genes: pnuC

199. NMN transport via NMN glycohydrolase periplasm, EC 3.2.2.14
   H2O [cytosol] + NMN [periplasm] -> H [cytosol] + Nicotinamide [cytosol] + alpha D Ribose 5 phosphate [cytosol]

200. Orotate transport via proton symport 2 H periplasm
   2 H [periplasm] + Orotate [periplasm] -> 2 H [cytosol] + Orotate [cytosol]
   Genes: dctA Closed in the default model.

201. phosphatidate transport via ABC system n C120 periplasm
   ATP [cytosol] + H2O [cytosol] + 1 2 didodecanoyl sn glycerol 3 phosphate [cytosol] -> ADP [cytosol] + H [cytosol] + Phosphate [cytosol] + 1 2 didodecanoyl sn glycerol 3 phosphate [periplasm]
   Genes: msbA

202. phosphatidate transport via ABC system n C140 periplasm
   ATP [cytosol] + H2O [cytosol] + 1 2 ditetradecanoyl sn glycerol 3 phosphate [cytosol] -> ADP [cytosol] + H [cytosol] + Phosphate [cytosol] + 1 2 ditetradecanoyl sn glycerol 3 phosphate [periplasm]
   Genes: msbA

203. phosphatidate transport via ABC system n C141 periplasm
   ATP [cytosol] + H2O [cytosol] + 1 2 ditetradec 7 enoyl sn glycerol 3 phosphate [cytosol] -> ADP [cytosol] + H [cytosol] + Phosphate [cytosol] + 1 2 ditetradec 7 enoyl sn glycerol 3 phosphate [periplasm]
   Genes: msbA

204. phosphatidate transport via ABC system n C160 periplasm
   ATP [cytosol] + H2O [cytosol] + 1 2 dihexadecanoyl sn glycerol 3 phosphate [cytosol] -> ADP [cytosol] + H [cytosol] + Phosphate [cytosol] + 1 2 dihexadecanoyl sn glycerol 3 phosphate [periplasm]
   Genes: msbA

205. phosphatidate transport via ABC system n C161 periplasm
   ATP [cytosol] + H2O [cytosol] + 1 2 dihexadec 9 enoyl sn glycerol 3 phosphate [cytosol] -> ADP [cytosol] + H [cytosol] + Phosphate [cytosol] + 1 2 dihexadec 9 enoyl sn glycerol 3 phosphate [periplasm]
   Genes: msbA

206. phosphatidate transport via ABC system n C180 periplasm
   ATP [cytosol] + H2O [cytosol] + 1 2 dioctadecanoyl sn glycerol 3 phosphate [cytosol] -> ADP [cytosol] + H [cytosol] + Phosphate [cytosol] + 1 2 dioctadecanoyl sn glycerol 3 phosphate [periplasm]
   Genes: msbA

207. phosphatidate transport via ABC system n C181 periplasm
   ATP [cytosol] + H2O [cytosol] + 1 2 dioctadec 11 enoyl sn glycerol 3 phosphate [cytosol] -> ADP [cytosol] + H [cytosol] + Phosphate [cytosol] + 1 2 dioctadec 11 enoyl sn glycerol 3 phosphate [periplasm]
   Genes: msbA

208. phenylacetaldehyde reversible transport via proton symport periplasm
   H [periplasm] + Phenylacetaldehyde [periplasm] <-> H [cytosol] + Phenylacetaldehyde [cytosol]

209. phosphatidylethanolamine transport via ABC system n C120 periplasm
   ATP [cytosol] + H2O [cytosol] + phosphatidylethanolamine didodecanoyl n C120 [cytosol] -> ADP [cytosol] + H [cytosol] + Phosphate [cytosol] + phosphatidylethanolamine didodecanoyl n C120 [periplasm]
   Genes: msbA

210. phosphatidylethanolamine transport via ABC system n C140 periplasm
   ATP [cytosol] + H2O [cytosol] + phosphatidylethanolamine ditetradecanoyl n C140 [cytosol] -> ADP [cytosol] + H [cytosol] + Phosphate [cytosol] + phosphatidylethanolamine ditetradecanoyl n C140 [periplasm]
   Genes: msbA

Subsystem: Transport  Inner Membrane